Pathway: D-ribose degradation
Organism: Bacillus anthracis (strain CDC 684 / NRRL 3495)

Class: Carbohydrate metabolism

Sub-pathway: D-ribose 5-phosphate from beta-D-ribopyranose
Step 1 of 2: D-ribose pyranase, gene rbsD (BAMEG_3920), UniProt C3LG97, EC 5.4.99.62
  beta-D-ribopyranose = beta-D-ribofuranose [RHEA:25432]
  Location: Cytoplasm
  Function: Catalyzes the interconversion of beta-pyran and beta-furan forms of D-ribose.
  Evidence for the pathway: by sequence model
